iqsec1a (ZFIN:ZDB-GENE-120813-2)
GO-CAM causal activity model. Organism: Danio rerio.

Annotated activities:
- iqsec1a acts causally upstream of or within lymphangiogenesis [mutant phenotype: PMID 24522833]
- iqsec1a acts causally upstream of or within vasculature development [genetic interaction: PMID 24522833]
- iqsec1a acts causally upstream of or within angiogenesis [genetic interaction: PMID 24522833]